Pathway figure: Transcriptional Analysis of Lactobacillus brevis to N-Butanol and Ferulic Acid Stress Responses
Paper: Transcriptional Analysis of Lactobacillus brevis to N-Butanol and Ferulic Acid Stress Responses. James Winkler, et al. PLoS One. 2011;6(8):e21438. PMC3149049, F2

Caption: The AccABCD proteins carboxylate acetyl-CoA to form malonyl-CoA, followed by condensation of malonyl-CoA with acetyl-CoA to form acetoacetyl-CoA by FabH. Other proteins including FabG, FabZ, FabI and FabF elongate the acetoacetyl-CoA by two carbons every pass through the cycle. Transcription of each FAS gene is only slightly upregulated immediately following n-butanol addition but increases significantly after 75 and 135 minutes.
